Anterograde dendrite transport, Kinesin-4
KEGG network element N01843, Homo sapiens
Type: Reference

Definition
KIF21 == (TUBA+TUBB)

Steps
Step 1: KIF21 (KIF21A, KIF21B) forms a complex with (TUBA+TUBB) ((TUBA1A, TUBA1B, TUBA1C, TUBA3C, TUBA3D, TUBA3E, TUBA4A, TUBA8)+(TUBB, TUBB1, TUBB2A, TUBB2B, TUBB3, TUBB4A, TUBB4B, TUBB6, TUBB8)).

Genes
KIF21A; kinesin family member 21A (GeneID 55605)
KIF21B; kinesin family member 21B (GeneID 23046)
TUBA1A; tubulin alpha 1a (GeneID 7846)
TUBA1B; tubulin alpha 1b (GeneID 10376)
TUBA1C; tubulin alpha 1c (GeneID 84790)
TUBA3C; tubulin alpha 3c (GeneID 7278)
TUBA3D; tubulin alpha 3d (GeneID 113457)
TUBA3E; tubulin alpha 3e (GeneID 112714)
TUBA4A; tubulin alpha 4a (GeneID 7277)
TUBA8; tubulin alpha 8 (GeneID 51807)
TUBB; tubulin beta class I (GeneID 203068)
TUBB1; tubulin beta 1 class VI (GeneID 81027)
TUBB2A; tubulin beta 2A class IIa (GeneID 7280)
TUBB2B; tubulin beta 2B class IIb (GeneID 347733)
TUBB3; tubulin beta 3 class III (GeneID 10381)
TUBB4A; tubulin beta 4A class IVa (GeneID 10382)
TUBB4B; tubulin beta 4B class IVb (GeneID 10383)
TUBB6; tubulin beta 6 class V (GeneID 84617)
TUBB8; tubulin beta 8 class VIII (GeneID 347688)

Network maps
Cytoskeleton in neurons (nt06541)

References
Fan R and Lai KO. Understanding how kinesin motor proteins regulate postsynaptic function in neuron. FEBS J 289:2128-2144 (2022) PMID:34796656
Hirokawa N et al. Kinesin superfamily motor proteins and intracellular transport. Nat Rev Mol Cell Biol 10:682-96 (2009) PMID:19773780
Hirokawa N et al. Molecular motors in neurons: transport mechanisms and roles in brain function, development, and disease. Neuron 68:610-38 (2010) PMID:21092854
